Cytochrome P450 mediated regio-specific oxidation of ent-kaurene in GA12 biosynthesis
P450s controlling metabolic bifurcations in plant terpene specialized metabolism. Aparajita Banerjee, et al. Phytochem Rev. 2018;17(1):81-111. PMC5842272, F6

Cytochrome P450 mediated regio-specific oxidation of ent-kaurene in GA12 biosynthesis. Regio-specificity of P450s (CYP714A2 and CYP88) leads to pathway bifurcation between general and engineered specialized metabolism
